Neu5Ac-alpha2->3Gal-beta1->4GlcNAc-beta1->3Gal-beta1->4Glc-beta1- >1'Cer (cpd03004) in ModelSEED biochemistry

formula C56H95N3O31R, charge -1, mass 1306.0; SMILES *C(=O)N[C@@H](CO[C@@H]1O[C@H](CO)[C@@H](O[C@@H]2O[C@H](CO)[C@H](O)[C@H](O[C@@H]3O[C@H](CO)[C@@H](O[C@@H]4O[C@H](CO)[C@H](O)[C@H](O[C@]5(C(=O)[O-])C[C@H](O)[C@@H](NC(C)=O)[C@H]([C@H](O)[C@H](O)CO)O5)[C@H]4O)[C@H](O)[C@H]3NC(C)=O)[C@H]2O)[C@H](O)[C@H]1O)[C@H](O)/C=C/CCCCCCCCCCCCC

Synonyms: Neu5Ac-alpha2->3Gal-beta1->4GlcNAc-beta1->3Gal-beta1->4Glc-beta1->1'Cer; a neolactoside IV(3)-alpha-NeuAc-nLc4Cer(d18:1(4E)); alpha-N-Acetylneuraminyl-2,3-beta-D-galactosyl-1,4-N-acetyl-beta-D- glucosaminyl-1,3-beta-D-galactosyl-1,4-D-glucosylceramide; alpha-N-Acetylneuraminyl-2,3-beta-D-galactosyl-1,4-N-acetyl-beta-D-glucosaminyl-1,3-beta-D-galactosyl-1,4-D-glucosylceramide

KEGG C04936; ChEBI 58665; BiGG acngal14acglcgalgluside_hs

Formed in:
- CMP-N-acetylneuraminate + D-Galactosyl-1,4-N-acetyl-beta-D-glucosaminyl-1,3-beta-D-galactosyl- 1,4-beta-D-glucosylceramide <=> CMP + H+ + Neu5Ac-alpha2->3Gal-beta1->4GlcNAc-beta1->3Gal-beta1->4Glc-beta1- >1'Cer (rxn03180, EC 2.4.99.10)
- CMP-N-acetylneuraminate + a neolactoside nLc4Cer(d18:1(4E)) <=> CMP + H+ + Neu5Ac-alpha2->3Gal-beta1->4GlcNAc-beta1->3Gal-beta1->4Glc-beta1- >1'Cer (rxn49235)
Consumed in:
- H2O + Neu5Ac-alpha2->3Gal-beta1->4GlcNAc-beta1->3Gal-beta1->4Glc-beta1- >1'Cer <=> Neu5Ac + a neolactoside nLc4Cer(d18:1(4E)) (rxn52520)